Pathway figure: GHRP-PPAR pathway in macrophages
Paper: Hexarelin Signaling to PPAR in Metabolic Diseases. Annie Demers, et al. PPAR Res. 2008;2008:364784. PMC2233980, F1
Text mining of the figure suggests these Homo sapiens genes: CD36, APOA1, RXRG, RXRB, ALB, APOE, CLU, RXRA, APOA2

Caption: A GHRP-PPAR pathway in macrophages. Overview of the effects of hexarelin which by interacting with scavenger receptor CD36 and GHS-R1a ghrelin receptor promotes the transcriptional activation of PPAR. LXR which is a target of PPAR is then upregulated with the subsequent increase in apolipoprotein E (apoE) and sterol transporters ABCA1 and ABCG1 expression. Activation of the PPAR-LXR-ABC metabolic pathway in response to hexarelin favors cholesterol efflux by macrophages through high density lipoproteins (HDL). Adapted from [].
